Organism: Bos taurus
Source: PhosphoSitePlus kinase-substrate dataset
Notation: residue and position, then seven residues on each side, with modifiable residues in lower case

Substrates (1):
- CSN2 (casein beta): S50 KKIEKFQsEEQQQTE (in vitro, rat kinase)

Kinase: Csnk1a1 (casein kinase 1 alpha 1)
